Cyp2d22 (MGI:MGI:1929474)
Organism: Mus musculus
Type: Gene Ontology causal activity model

Other statements:
- Cyp2d22 (located in cytoplasm) [direct assay: PMID 11032406]